Organism: Homo sapiens

Complexes listed under this subunit:
- [this subunit] x2 [PDB; PDB:2q7d, PDB:2qb5]

Subunit: ITPK1